# mmu-miR-323-5p

Organism: Mus musculus
Source: miRTarBase
Content: experimentally tested microRNA to target interactions; genes are those of the organism named

Weak evidence from HITS-CLIP, PMID 21258322 (25):
- Ankrd28 (ankyrin repeat domain 28)
- B4galnt2 (beta-1,4-N-acetyl-galactosaminyl transferase 2)
- Bach2 (BTB and CNC homology, basic leucine zipper transcription factor 2)
- Cercam (cerebral endothelial cell adhesion molecule)
- Cybrd1 (cytochrome b reductase 1)
- Dhx33 (DEAH-box helicase 33)
- Dhx37 (DEAH-box helicase 37)
- Galntl6 (UDP-N-acetyl-alpha-D-galactosamine:polypeptide N-acetylgalactosaminyltransferase-like 6)
- Gje1 (gap junction protein, epsilon 1)
- Gmeb1 (glucocorticoid modulatory element binding protein 1)
- Mxi1 (MAX interactor 1, dimerization protein)
- Neu3 (neuraminidase 3)
- Rbm41 (RNA binding motif protein 41)
- Rheb (Ras homolog enriched in brain)
- Sco1 (SCO1 cytochrome c oxidase assembly protein)
- Smad9 (SMAD family member 9)
- Spib (Spi-B transcription factor (Spi-1/PU.1 related))
- Syt12 (synaptotagmin XII)
- Tmem263 (transmembrane protein 263)
- Ube2j2 (ubiquitin-conjugating enzyme E2J 2)
- Ubxn8 (UBX domain protein 8)
- Wipf2 (WAS/WASL interacting protein family, member 2)
- Zfp317 (zinc finger protein 317)
- Zfp385c (zinc finger protein 385C)
- Zfp444 (zinc finger protein 444)

Weak evidence from HITS-CLIP, PMID 23142080 (2):
- D16Ertd472e (DNA segment, Chr 16, ERATO Doi 472, expressed)
- Opcml (opioid binding protein/cell adhesion molecule-like)

Weak evidence from HITS-CLIP, PMID 25083871 (3):
- Glt8d1 (glycosyltransferase 8 domain containing 1)
- Clec7a (C-type lectin domain family 7, member a)
- Paxbp1 (PAX3 and PAX7 binding protein 1)

Weak evidence from HITS-CLIP, PMID 26203562 (1):
Gpx5
